Pathway: lipoprotein biosynthesis (diacylglyceryl transfer)
Organism: Ruegeria pomeroyi (strain ATCC 700808 / DSM 15171 / DSS-3) (Silicibacter pomeroyi)

Class: Protein modification

Member: Phosphatidylglycerol--prolipoprotein diacylglyceryl transferase, gene lgt (SPO0908), UniProt Q5LUZ4, EC 2.5.1.145
  L-cysteinyl-[prolipoprotein] + a 1,2-diacyl-sn-glycero-3-phospho-(1'-sn-glycerol) = an S-1,2-diacyl-sn-glyceryl-L-cysteinyl-[prolipoprotein] + sn-glycerol 1-phosphate + H(+) [RHEA:56712]
  Location: Cell inner membrane; Multi-pass membrane protein
  Function: Catalyzes the transfer of the diacylglyceryl group from phosphatidylglycerol to the sulfhydryl group of the N-terminal cysteine of a prolipoprotein, the first step in the formation of mature lipoproteins.
  Evidence for the pathway: by sequence model
